Enzyme: methylthioalkylmalate synthase
EC 2.3.3.17
Class: Transferases > Acyltransferases > Acyl groups converted into alkyl groups on transfer
Systematic name: acetyl-CoA:omega-(methylsulfanyl)-2-oxoalkanoate C-acetyltransferase
Also called: MAM1 (gene name); MAM3 (gene name); acetyl-CoA:omega-(methylthio)-2-oxoalkanoate C-acetyltransferase

Reaction
- an omega-(methylsulfanyl)-2-oxoalkanoate + acetyl-CoA + H2O = a 2-[omega-(methylsulfanyl)alkyl]malate + CoA

Reactions in KEGG
- 4-Methylthio-2-oxobutanoic acid + Acetyl-CoA + H2O <=> 2-(2'-Methylthio)ethylmalic acid + CoA (R08619)
- 2-Oxo-5-methylthiopentanoic acid + Acetyl-CoA + H2O <=> 2-(3'-Methylthio)propylmalic acid + CoA (R08623)
- 2-Oxo-6-methylthiohexanoic acid + Acetyl-CoA + H2O <=> 2-(4'-Methylthio)butylmalic acid + CoA (R08627)
- 2-Oxo-7-methylthioheptanoic acid + Acetyl-CoA + H2O <=> 2-(5'-Methylthio)pentylmalic acid + CoA (R08631)
- 2-Oxo-8-methylthiooctanoic acid + Acetyl-CoA + H2O <=> 2-(6'-Methylthio)hexylmalic acid + CoA (R08640)
- 2-Oxo-9-methylthiononanoic acid + Acetyl-CoA + H2O <=> 2-(7'-Methylthio)heptylmalic acid + CoA (R08644)

Substrates
- omega-(methylsulfanyl)-2-oxoalkanoate; acetyl-CoA; H2O

Products
- 2-[omega-(methylsulfanyl)alkyl]malate; CoA

Pathways
- Glucosinolate biosynthesis (map00966)
- Biosynthesis of secondary metabolites (map01110)

Comment
- The enzyme, characterized from the plant Arabidopsis thaliana, is involved in the L-methionine side-chain elongation pathway, forming substrates for the biosynthesis of aliphatic glucosinolates. Two forms are known - MAM1 catalyses only only the first two rounds of methionine chain elongation, while MAM3 catalyses all six cycles, up to formation of L-hexahomomethionine.

Orthologs
- methylthioalkylmalate synthase 1 (MAM1, IMS3, K15741): Arabidopsis MAM1
- methylthioalkylmalate synthase 3 (MAM3, IMS2, K15742): Arabidopsis IMS2

History
- EC 2.3.3.17 created 2016

References
- Textor S et al. Biosynthesis of methionine-derived glucosinolates in Arabidopsis thaliana: recombinant expression and characterization of methylthioalkylmalate synthase, the condensing enzyme of the chain-elongation cycle. Planta 218:1026-35 (2004) PMID:14740211
- Textor S et al. MAM3 catalyzes the formation of all aliphatic glucosinolate chain lengths in Arabidopsis. Plant Physiol 144:60-71 (2007) PMID:17369439
